Transcription factor: PRDM2 (PR/SET domain 2)
Species: Homo sapiens
Database: OmniPath curated transcription factor targets

Targets, with the resources that list them (1):
- KMT5A (lysine methyltransferase 5A): CollecTRI, DoRothEA, TRRUST; PMID 24423864
